# HrcA - Burkholderia

Organism: Burkholderia
Source: RegPrecise 3
Regulator type: Transcription factor
Regulation mode: repressor
Genomes: Burkholderia mallei ATCC 23344 (3 genes); Burkholderia xenovorans LB400 (3 genes); Burkholderia vietnamiensis G4 (3 genes); Burkholderia pseudomallei K96243 (3 genes); Burkholderia cepacia AMMD (3 genes); Burkholderia phymatum STM815 (3 genes); Burkholderia sp. 383 (3 genes); Burkholderia glumae BGR1 (3 genes)
Most common sites: TTAGCACTCGCTGCACGAGAGTGCTAA, TTAGCACTCCAGTAGACGGAGTGCTAA, TTAGCACTCGGCAAATCAGAGTGCTAA, TTAGCACTCGGATTACGGGAGTGCTAA, TTAGCACTCGGATTCCGGGAGTGCTAA, TTAGCACTCACCGCACGAGAGTGCTAA

Regulated gene orthologs, most conserved first:
- groS (Heat shock protein 60 family co-chaperone GroES): 8 of 8 genomes (BMA2002, Bxe_A3816, Bcep1808_0793, BPSL2698, Bamb_0732, Bphy_2334, Bcep18194_A3954, bglu_1g07140)
- groL (Heat shock protein 60 family chaperone GroEL): 8 of 8 genomes (BMA2001, Bxe_A3815, Bcep1808_0794, BPSL2697, Bamb_0733, Bphy_2333, Bcep18194_A3955, bglu_1g07150)
- rpoH (Heat shock response RNA polymerase sigma factor RpoH (Sigma 32)): 8 of 8 genomes (BMA3138, Bxe_A4146, Bcep1808_2920, BPSL0504, Bamb_2875, Bphy_0301, Bcep18194_A6145, bglu_1g31450)

Biological process: Heat shock response
Effector: Heat shock
Regulator family: HrcA
